# COL17A1
Organism: Homo sapiens

Complexes listed under this subunit:
- Collagen type XVII trimer: COL17A1 x6 [ComplexPortal, PDB; PMID 17876790, 14755292, 1916105; PDB:8izs]